Pathway figure: Anti-Cancer Properties of Coix Seed Oil against HT-29 Colon Cells through Regulation of the PI3K/AKT Signaling Pathway
Paper: Anti-Cancer Properties of Coix Seed Oil against HT-29 Colon Cells through Regulation of the PI3K/AKT Signaling Pathway. Chunlei Ni, et al. Foods. 2021 Nov;10(11):2833. PMC8621869, F8
Candidate Homo sapiens genes, from OCR of the figure and alias matching: TWIST1, PIK3CA, PIK3CB, PIK3CD, PIK3CG, PIK3R3, PIK3R4, PIK3R5, PIK3R6, PIK3R1, PIK3R2, AKT1, AKT2, AKT3, BAX, CASP1, CASP2, CASP4, CASP5, CASP6, CASP8, CASP9, CASP10, CASP12, CASP14, CASP3, CASP7

Caption: Model of the mechanism of CSO action on HT-29 cells by regulating the PI3K/AKT pathway.
